Pathway figure: Versatile cross-talks of CAF with activated progenitor cells and HCC
Paper: Targeting Cancer Associated Fibroblasts in Liver Fibrosis and Liver Cancer Using Nanocarriers. Leonard Kaps, et al. Cells. 2020 Sep;9(9):2027. PMC7563527, F1
Automatic matches of the figure's words to Homo sapiens gene names (unchecked): TGFB1, CCL2, SHH, HGF, NDUFA13

Caption: Versatile cross-talks of CAF with activated progenitor cells and HCC. Liver progenitor cells (activated cholangiocytes, oval cells) emerge once the liver is exposed to repetitive and multiple damage, including chronic inflammation of a “wound that does not heal.” The progenitor cells are more resistant to chronic stress and can differentiate into healthy hepatocytes, when the injury subsides but also to fibrogenic and even cancerogenic epithelial progenitors. They engage in a bi-directional crosstalk with stromal cells that include inflammatory cells like TAM (M2-type macrophages) but also activated HSC/myofibroblasts that mutually sustain their growth and expansion, resulting in advanced fibrosis/cirrhosis and/or HCC and CCC. Apart from this pathway for fibrosis that is also prevalent in pancreatic ductal adenocarcinoma (PDAC) and other desmoplastic cancers, additional “second hits” like genetic alterations induced by hepatitis virus integration into the hepatocyte genome, other mutations or metabolic promoters, like in non-alcoholic steatohepatitis (NASH), further promote and sustain hepatic cancer (bFGF, basic fibroblast growth factor; CAF, Cancer-associated fibroblasts; CCL2, CC-Chemokin-Ligand-2 (CCL2); CTGF, connective tissue growth factor; ET-1, Endothelin-1; HGF, hepatocyte growth factor; IL-6 Interleukin 6; PDGF-BB/AB, platelet-derived growth factor BB/AB; Shh; hedgehog signaling pathway).
